XAV939
Mus musculus, Comparative Toxicogenomics Database, MeSH C544261

XAV939 results in decreased expression of mRNA:
- Ccnd2, Ccnd3, Ctnnb1, Ebf1, Igll1, Utp3, Vpreb1a (PMID 27226553)

Interactions in context:
- XAV939 inhibits the reaction [bavachin results in increased expression of ATF4 protein] (PMID 37748667)
- XAV939 inhibits the reaction [bavachin results in increased expression of ATF5 protein] (PMID 37748667)
- XAV939 inhibits the reaction [Diethylhexyl Phthalate results in increased expression of BCL2 mRNA] (PMID 39515621)
- XAV939 inhibits the reaction [Diethylhexyl Phthalate results in increased expression of BCL2 protein] (PMID 39515621)
- XAV939 inhibits the reaction [protosappanin B inhibits the reaction [Dexamethasone results in decreased expression of BGLAP mRNA]] (PMID 39986363)
- XAV939 inhibits the reaction [protosappanin B inhibits the reaction [Dexamethasone results in decreased expression of BGLAP protein]] (PMID 39986363)
- XAV939 inhibits the reaction [Diethylhexyl Phthalate results in decreased expression of CASP3 mRNA] (PMID 39515621)
- XAV939 inhibits the reaction [Diethylhexyl Phthalate results in decreased expression of CASP3 protein] (PMID 39515621)
- XAV939 inhibits the reaction [Diethylhexyl Phthalate results in increased expression of CCND1 mRNA] (PMID 39515621)
- XAV939 inhibits the reaction [Diethylhexyl Phthalate results in increased expression of CCND1 protein] (PMID 39515621)
- XAV939 inhibits the reaction [bavachin results in increased expression of CTNNB1 protein] (PMID 37748667)
- XAV939 inhibits the reaction [Diethylhexyl Phthalate results in increased expression of CTNNB1 mRNA] (PMID 39515621)
- XAV939 inhibits the reaction [Diethylhexyl Phthalate results in increased expression of CTNNB1 protein] (PMID 39515621)
- XAV939 inhibits the reaction [bavachin results in increased expression of DDIT3 protein] (PMID 37748667)
- XAV939 inhibits the reaction [bavachin results in increased expression of and results in increased phosphorylation of DNM1L protein] (PMID 37748667)
- XAV939 inhibits the reaction [Diethylhexyl Phthalate results in increased expression of and affects the localization of EGFR protein] (PMID 39515621)
- XAV939 inhibits the reaction [Diethylhexyl Phthalate results in increased expression of EGFR mRNA] (PMID 39515621)
- XAV939 inhibits the reaction [bavachin results in increased expression of GPT protein] (PMID 37748667)
- XAV939 inhibits the reaction [Diethylhexyl Phthalate results in increased secretion of IL6 protein] (PMID 39515621)
- XAV939 inhibits the reaction [bavachin results in decreased expression of MFN2 protein] (PMID 37748667)
- XAV939 inhibits the reaction [Diethylhexyl Phthalate results in decreased expression of NPHS1 mRNA] (PMID 39515621)
- XAV939 inhibits the reaction [Diethylhexyl Phthalate results in decreased expression of NPHS1 protein] (PMID 39515621)
- XAV939 inhibits the reaction [bavachin results in decreased expression of OPA1 protein] (PMID 37748667)
- XAV939 inhibits the reaction [protosappanin B inhibits the reaction [Dexamethasone results in decreased expression of RUNX2 mRNA]] (PMID 39986363)
- XAV939 inhibits the reaction [protosappanin B inhibits the reaction [Dexamethasone results in decreased expression of RUNX2 protein]] (PMID 39986363)
- XAV939 inhibits the reaction [protosappanin B inhibits the reaction [Dexamethasone results in decreased expression of SP7 mRNA]] (PMID 39986363)
- XAV939 inhibits the reaction [protosappanin B inhibits the reaction [Dexamethasone results in decreased expression of SP7 protein]] (PMID 39986363)
- XAV939 inhibits the reaction [Diethylhexyl Phthalate results in increased expression of and results in increased secretion of TNF protein] (PMID 39515621)
- XAV939 inhibits the reaction [Diethylhexyl Phthalate results in increased expression of TNF mRNA] (PMID 39515621)
- XAV939 inhibits the reaction [bavachin results in increased expression of WNT3A protein] (PMID 37748667)
- XAV939 inhibits the reaction [Diethylhexyl Phthalate results in decreased expression of WT1 mRNA] (PMID 39515621)
- XAV939 inhibits the reaction [Diethylhexyl Phthalate results in decreased expression of WT1 protein] (PMID 39515621)

Effects on cell and tissue processes:
- XAV939 inhibits the reaction [[Dexamethasone results in decreased osteoblast differentiation] which results in decreased alkaline phosphatase activity], in Osteoblasts, Cell Line, Transformed (PMID 39986363)
- XAV939 inhibits the reaction [bavachin results in increased apoptotic process], in Liver (PMID 37748667)
- XAV939 inhibits the reaction [Diethylhexyl Phthalate results in decreased apoptotic process], in Kidney Glomerulus, Podocytes, Cell Line, Transformed (PMID 39515621)
- XAV939 inhibits the reaction [protosappanin B inhibits the reaction [Dexamethasone results in decreased bone mineralization]], in Osteoblasts, Cell Line, Transformed (PMID 39986363)
- XAV939 results in decreased cell population proliferation, in Precursor Cells, B-Lymphoid, Cell Line, Transformed (PMID 27226553)
- XAV939 results in decreased cell population proliferation, in Precursor Cells, B-Lymphoid, Cells, Cultured (PMID 27226553)
- XAV939 inhibits the reaction [Diethylhexyl Phthalate results in increased cellular metabolic process], in Kidney Glomerulus, Podocytes, Cell Line, Transformed (PMID 39515621)
- XAV939 inhibits the reaction [[Diethylhexyl Phthalate results in increased detection of oxidative stress] which results in increased abundance of Malondialdehyde], in Kidney Glomerulus, Podocytes, Cell Line, Transformed (PMID 39515621)
- XAV939 inhibits the reaction [[Diethylhexyl Phthalate results in increased detection of oxidative stress] which results in increased abundance of Reactive Oxygen Species], in Kidney Glomerulus, Podocytes, Cell Line, Transformed (PMID 39515621)
- XAV939 inhibits the reaction [Benzene results in decreased leukocyte proliferation], in Blood (PMID 30567741)
- XAV939 inhibits the reaction [Benzene results in decreased lymphocyte proliferation], in Blood (PMID 30567741)
- XAV939 inhibits the reaction [bavachin results in decreased mitochondrial fission], in Liver, Mitochondria (PMID 37748667)
- XAV939 inhibits the reaction [[bavachin results in decreased mitochondrion organization] which results in decreased mitochondrial fission], in Liver, Mitochondria (PMID 37748667)
- XAV939 inhibits the reaction [bavachin results in decreased mitochondrion organization], in Liver, Mitochondria (PMID 37748667)
- XAV939 inhibits the reaction [bavachin affects regulation of mitochondrial membrane potential], in Liver, Mitochondria (PMID 37748667)
